superpathway of polyamine biosynthesis I (MetaCyc pathway)

7 reactions in ModelSEED biochemistry, ordered through shared intermediates.

1. S-Adenosyl-L-methionine + H+ => CO2 + S-Adenosylmethioninamine
  S-adenosyl-L-methionine carboxy-lyase [(5-deoxy-5-adenosyl)(3-aminopropyl)methylsulfonium-forming], rxn00127; EC 4.1.1.50
2. Putrescine + S-Adenosylmethioninamine => H+ + 5-Methylthioadenosine + Spermidine
  S-adenosylmethioninamine:putrescine 3-aminopropyltransferase, rxn01406; EC 2.5.1.16
3. L-Lysine + H+ => CO2 + Cadaverine
  L-lysine carboxy-lyase (cadaverine-forming), rxn00322; EC 4.1.1.18
4. S-Adenosylmethioninamine + Cadaverine => H+ + 5-Methylthioadenosine + Aminopropylcadaverine
  S-adenosylmethioninamine:cadaverine 3-aminopropyltransferase, rxn12049; EC 2.5.1.16
5. L-Arginine + H+ => CO2 + Agmatine
  L-arginine carboxy-lyase (agmatine-forming), rxn00405; EC 4.1.1.19
6. H2O + Agmatine => Urea + Putrescine
  Agmatine amidinohydrolase, rxn00858; EC 3.5.3.11
7. Ornithine + H+ => CO2 + Putrescine
  L-ornithine carboxy-lyase (putrescine-forming), rxn00470; EC 4.1.1.17

Classes: Amine and Polyamine Biosynthesis

Contained in: superpathway of arginine and polyamine biosynthesis

Contains: aminopropylcadaverine biosynthesis; arginine dependent acid resistance; L-arginine degradation III (arginine decarboxylase/agmatinase pathway); L-lysine degradation I; putrescine biosynthesis I; putrescine biosynthesis III; spermidine biosynthesis I